Relations of Homo sapiens FDX2 in Comparative Toxicogenomics Database, through Pathway Commons

FDX2 is affected by Aflatoxin B2 alpha [PMID 30157460]; N(alpha)-methyl-L-tryptophan [PMID 31054353]; benzo[a]pyrene [PMID 21632981, 27901495]; benzo[e]pyrene [PMID 30157460]; bisphenol A [PMID 25181051, 27685785, 30816183, 32156529, 32528016, 34947998 and 1 more]; cylindrospermopsin [PMID 24921660]; ethyl methanesulfonate [PMID 23649840]; formaldehyde [PMID 23649840]; methapyrilene [PMID 30157460]; methyl methanesulfonate [PMID 23649840]; paracetamol [PMID 25704631, 33387578]; sunitinib [PMID 31533062]; valproic acid [PMID 29154799].